Organism: Influenza A virus (A/Aichi/2/1968(H3N2))
EC: 3.2.1.18
Specific function: Catalyzes the removal of terminal sialic acid residues from viral and cellular glycoconjugates. Cleaves off the terminal sialic acids on the glycosylated HA during virus budding to facilitate virus release. Additionally helps virus spread through the circulation by further removing sialic acids from the cell surface. These cleavages prevent self-aggregation and ensure the efficient spread of the progeny virus from cell to cell. Otherwise, infection would be limited to one round of replication. Described as a receptor-destroying enzyme because it cleaves a terminal sialic acid from the cellular receptors. May facilitate viral invasion of the upper airways by cleaving the sialic acid moieties on the mucin of the airway epithelial cells. Likely to plays a role in the budding process through its association with lipid rafts during intracellular transport. May additionally display a raft-association independent effect on budding. Plays a role in the determination of host range restriction on replication and virulence. Sialidase activity in late endosome/lysosome traffic seems to enhance virus replication.
Domains: Neur (PF00064)

## Gene Ontology
Biological process: carbohydrate metabolic process; viral budding from plasma membrane
Cellular component: integral to membrane; host cell plasma membrane; virion membrane
Molecular function: metal ion binding; exo-alpha-(2->3)-sialidase activity; exo-alpha-(2->6)-sialidase activity; exo-alpha-(2->8)-sialidase activity

## References
PMID 16192481, PMID 15567494, PMID 15744059, PMID 14741372

Protein: Neuraminidase (gene NA, UniProt Q75VQ4, HMDBP14378)